Sympk (MGI:MGI:1915438)
GO-CAM causal activity model. Organism: Mus musculus.

Annotated activities:
- Sympk has no recorded molecular function [no data found: GO_REF:0000015]
Other statements:
- Sympk (located in nuclear body) [direct assay: PMID 11092755]